Ortholog: transcription initiation factor TFIID subunit 11
KEGG ortholog K03135
Symbol: TAF11

## Pathways
  Basal transcription factors (map03022)

## Functional classification
  KEGG Orthology (KO) > Brite Hierarchies > Protein families: genetic information processing > Transcription machinery
  Transcription machinery > Eukaryotic type > RNA polymerase II system > Basal transcription factors > TFIID

## Genes in model organisms
  Homo sapiens (human): TAF11
  Mus musculus (house mouse): Taf11
  Drosophila melanogaster (fruit fly): Taf11
  Caenorhabditis elegans (nematode): taf-11.3, taf-11.1, taf-11.2
  Saccharomyces cerevisiae (budding yeast): TAF11
  Arabidopsis thaliana (thale cress): TAF11b, TAF11
  Rattus norvegicus (rat): Taf11l1, Taf11
  Danio rerio (zebrafish): taf11
  Schizosaccharomyces pombe (fission yeast): taf11
  Oryza sativa japonica (Japanese rice): 4325286

## Cross-references
  GO: 0016251

## References
  Sanders SL et al. Molecular characterization of Saccharomyces cerevisiae TFIID. Mol Cell Biol 22:6000-13 (2002) doi:10.1128/MCB.22.16.6000-6013.2002
